Pathway figure: Model showing HIF-1A degradation pathway mediated by Pin1/Gsk-3B
Paper: Pin1, a new player in the fate of HIF-1α degradation: an hypothetical mechanism inside vascular damage as Alzheimer’s disease risk factor. Elena Lonati, et al. Front Cell Neurosci. 2014;8:001. PMC3894457, F7
Candidate Mus musculus genes, from OCR of the figure and alias matching: Gsk3b, Hif1a, Pin1

Caption: Model showing HIF-1α degradation pathway mediated by Pin1/Gsk-3β. In healthy hippocampal neurons Gsk-3β phosphorylates the HIF-1α transcription factor on Ser/Thr-Pro motif potentially recognizible by Pin1. After phosphorylation Pin1 is able to recognize and bind the cis form of HIF-1α (circle form), and catalyzes its isomerization to trans conformation (square). The E3 ligase complex having a structural preference for phosphorylated substrates in trans conformation to favors ubiquitination and the consequent degradation of the transcription factor via proteasome. In post-OGD neurons, instead, Gsk-3β is inhibited by phosphorylation on Ser9, therefore HIF-1α is not phosphorylated on Ser/Thr-Pro motif resulting unrecognizable by Pin1. Moreover Pin1 itself is inhibited by phosphorylation on Ser16, and its enzymatic activity is blocked leading to loss of HIF-1α cis/trans isomerization. HIF-1α is not more ubiquitinated and degradated via proteasome, accumulating in its cis conformation.
